Pathway: 2-deoxy-D-ribose 1-phosphate degradation
Organism: Lactobacillus johnsonii (strain CNCM I-12250 / La1 / NCC 533)

Class: Carbohydrate degradation

Sub-pathway: D-glyceraldehyde 3-phosphate and acetaldehyde from 2-deoxy-alpha-D-ribose 1-phosphate
Step 2 of 2: Deoxyribose-phosphate aldolase, gene deoC (LJ_1661), UniProt Q74IA4, EC 4.1.2.4
  2-deoxy-D-ribose 5-phosphate = D-glyceraldehyde 3-phosphate + acetaldehyde [RHEA:12821]
  Location: Cytoplasm
  Evidence for the pathway: by sequence model
